Possible Homo sapiens genes, matched automatically to the figure's text: LAP3, PEPB, PEPD

Caption: Schematic representation of the pathway of glutathione metabolism by EHP in the early stages of infection. Red boxes represent up-regulated DEGs, green boxes represent down-regulated DEGs, metabolites in yellow boxes are up-regulated SDMs, and metabolites in blue boxes are down-regulated SDMs
Paper: Dynamic Interplay of Metabolic and Transcriptional Responses in Shrimp during Early and Late Infection Stages of Enterocytozoon hepatopenaei (EHP). Leiting Zhang, et al. Int J Mol Sci. 2023 Dec;24(23). PMC10706788, F11
Pathway figure: Pathway of glutathione metabolism by EHP in the early stages of infection
